Pathway: menaquinone biosynthesis
Organism: Rickettsia conorii (strain ATCC VR-613 / Malish 7)

Class: Quinol/quinone metabolism

Sub-pathway: menaquinol from 1,4-dihydroxy-2-naphthoate
Step 2 of 2: Ubiquinone/menaquinone biosynthesis C-methyltransferase UbiE, gene ubiE (RC1037), UniProt Q92GT5, EC 2.1.1.163, 2.1.1.201
  a 2-demethylmenaquinol + S-adenosyl-L-methionine = a menaquinol + S-adenosyl-L-homocysteine + H(+) [RHEA:42640]
  a 2-methoxy-6-(all-trans-polyprenyl)benzene-1,4-diol + S-adenosyl-L-methionine = a 5-methoxy-2-methyl-3-(all-trans-polyprenyl)benzene-1,4-diol + S-adenosyl-L-homocysteine + H(+) [RHEA:28286]
  Function: Methyltransferase required for the conversion of demethylmenaquinol (DMKH2) to menaquinol (MKH2) and the conversion of 2-polyprenyl-6-methoxy-1,4-benzoquinol (DDMQH2) to 2-polyprenyl-3-methyl-6-methoxy-1,4-benzoquinol (DMQH2).
  Evidence for the pathway: by sequence model
